# AR-SP1 complex

Organism: Homo sapiens
Source: CORUM
Cell line: T47D cells
Purification: electrophoretic mobility shift assay
Reference: PMID 9324042

Subunits (2):
- AR (androgen receptor): Androgen receptor
- SP1 (Sp1 transcription factor): Transcription factor Sp1

Functions: nucleus; response to testosterone; positive regulation of DNA-templated transcription; cellular response to steroid hormone stimulus
Drugs: Using CAT reporter gene experiments T47D cells, it was shown that (the non-FDA approved drug) dihydrotestosterone (DHT) increases the activity of the AR-SP1 complex (PMID: 9324042).
